# Euthyroid hyperthyroxinemia
KEGG disease H02893
Category: Endocrine and metabolic disease

Euthyroid hyperthyroxinemia is mostly due to thyroid hormone-binding protein disorders that cause elevated total T4 and normal TSH concentrations in the absence of hyperthyroidism. Family dysalbuminemic hyperthyroxinemia (FDAH) is an autosomal dominant disease characterized by euthyroid hyperthyroxinemia due to a high affinity of defective albumin for iodothyronine. To date, several albumin gene (ALB) variants have been reported in FDAH patients. It has also been reported that mutations in TTR encoding transthyretin cause euthyroid hyperthyroxinemia (DTTRH).

Genes
  (FDAH) ALB (albumin)
  (DTTRH) TTR (transthyretin)

Subgroups
  Familial dysalbuminemic hyperthyroxinemia (FDAH)
  Dystransthyretinemic hyperthyroxinemia (DTTRH)

Classification
  Human diseases in ICD-11 classification > 05 Endocrine, nutritional or metabolic diseases > Endocrine diseases > Disorders of the thyroid gland or thyroid hormones system > 5A0Y  Other specified disorders of the thyroid gland or thyroid hormones system

Cross-references
  ICD-11: 5A0Y
  MeSH: D050010 C567719
  OMIM: 615999 145680

References
  Barlow JW et al. Familial dysalbuminaemic hyperthyroxinaemia: studies of albumin binding and implications for hormone action. Clin Endocrinol (Oxf) 24:39-47 (1986) PMID:3708869 [FDAH]
  Zhao L et al. Clinical characteristics of familial dysalbuminemic hyperthyroxinemia in Chinese patients and comparison of free thyroxine in three immunoassay methods. Front Endocrinol (Lausanne) 14:1102777 (2023) PMID:36864842 [FDAH]
  Refetoff S et al. A new family with hyperthyroxinemia caused by transthyretin Val109 misdiagnosed as thyrotoxicosis and resistance to thyroid hormone--a clinical research center  study. J Clin Endocrinol Metab 81:3335-40 (1996) PMID:8784093 [DTTRH]
  Pappa T et al. Inherited defects of thyroxine-binding proteins. Best Pract Res Clin Endocrinol Metab 29:735-47 (2015) doi:10.1016/j.beem.2015.09.002
